Organism: Desulfovibrio piger ATCC 29098
Source: RegPrecise 3
Regulator type: Transcription factor
Regulation mode: activator
Size: 1 genes in 1 operons
Method: comparative genomics reconstruction; positions are relative to the first gene's start codon

Regulated operons:
Operon zraP
  Sites: TGTATAATTTTTGACCA at -243 (score 4.7); TGCATAAAAACTGGACA at -211 (score 4.2)
  zraP (DESPIG_02788): Zinc resistance-associated protein

Regulon: ZraR regulon
Biological process: Zinc homeostasis
Effector: Zinc ion, (Zn2+)
Regulator family: Fis
Regulator locus tag: DESPIG_02784
Regulog: ZraR - Desulfovibrionales
